A KEGG ortholog group

## Reactions catalysed
- Protein lysine + S-Adenosyl-L-methionine <=> Protein N6-methyl-L-lysine + S-Adenosyl-L-homocysteine (R03875)
- S-Adenosyl-L-methionine + Protein N6-methyl-L-lysine <=> S-Adenosyl-L-homocysteine + Protein N6,N6-dimethyl-L-lysine (R04866)
- S-Adenosyl-L-methionine + Protein N6,N6-dimethyl-L-lysine <=> S-Adenosyl-L-homocysteine + Protein N6,N6,N6-trimethyl-L-lysine (R04867)

## Pathways
- Lysine degradation (map00310)
- Metabolic pathways (map01100)

## Functional classification
- KEGG Orthology (KO) > Brite Hierarchies > Protein families: genetic information processing > Transcription factors
- KEGG Orthology (KO) > Brite Hierarchies > Protein families: genetic information processing > Chromosome and associated proteins
- Enzymes > 2. Transferases > 2.1  Transferring one-carbon groups > 2.1.1  Methyltransferases > 2.1.1.354  [histone H3]-lysine4 N-trimethyltransferase
- Transcription factors > Eukaryotic type > Zinc finger > Cys2His2 PRDM
- Chromosome and associated proteins > Eukaryotic type > Meiosis-specific proteins > DSB formation-related proteins
- Chromosome and associated proteins > Eukaryotic type > Histone modification proteins > HMTs (histone methyltransferases) > HKMTs (histone lysine methyltransferases)

This ortholog is [histone H3]-lysine4 N-trimethyltransferase PRDM7/9.
KEGG ortholog K20796
Symbol: PRDM7_9
EC: 2.1.1.354

## Genes in model organisms
- Homo sapiens (human): PRDM7, PRDM9
- Mus musculus (house mouse): Prdm9
- Rattus norvegicus (rat): Prdm9
- Danio rerio (zebrafish): prdm9

## Cross-references
- GO: 0042800

## References
- Baudat F et al. PRDM9 is a major determinant of meiotic recombination hotspots in humans and mice. Science 327:836-40 (2010) doi:10.1126/science.1183439
- Jiang GL and Huang S. The yin-yang of PR-domain family genes in tumorigenesis. Histol Histopathol 15:109-17 (2000) doi:10.14670/HH-15.109
